A compound

Properties:
Formula: C30H50O
Exact mass: 426.3862
Mol weight: 426.72

Reactions:
S-Adenosyl-L-methionine + 24-Methylenelophenol <=> S-Adenosyl-L-homocysteine + this compound (R05776, EC 2.1.1.143)
this compound + 6 Ferrocytochrome b5 + 3 Oxygen + 6 H+ <=> 4alpha-Carboxy-stigmasta-7,24(24(1))-dien-3beta-ol + 6 Ferricytochrome b5 + 4 H2O (R12379, EC 1.14.18.11)

Pathways:
Steroid biosynthesis (map00100)
Metabolic pathways (map01100)
Biosynthesis of secondary metabolites (map01110)

Modules:
Phytosterol biosynthesis, squalene 2,3-epoxide => campesterol/sitosterol (M00917)

Classification:
Lipids > ST  Sterol lipids > ST01 Sterols > ST0104 Stigmasterols and C24-ethyl derivatives

The compound described above: 24-Ethylidenelophenol
KEGG compound C11523
Also called: alpha1-Sitosterol; 4-alpha-Methyl-5-alpha-stigmasta-7,Z-24-dien-3-beta-ol; (Z)-24-Ethylidenelophenol

Cross-references:
CAS: 474-40-8
PubChem: 13691
LIPIDMAPS: LMST01040144
KNApSAcK: C00007321
J-GLOBAL: J12.662D
